Pdk2 (MGI:MGI:1343087)
GO-CAM causal activity model. Organism: Mus musculus.

Annotated activities:
- Pdk2 acts causally upstream of or within regulation of calcium-mediated signaling [mutant phenotype: PMID 23357539]
Other statements:
- Pdk2 (located in mitochondrion (part of brain)) [high throughput direct assay: PMID 14651853]
- Pdk2 (located in mitochondrion (part of liver)) [high throughput direct assay: PMID 14651853]
- Pdk2 (located in mitochondrion (part of metanephros)) [high throughput direct assay: PMID 14651853]
- Pdk2 (located in mitochondrion) [high throughput direct assay: PMID 18614015]